enediyne biosynthesis protein CalE3
KEGG ortholog K21170
Symbol: calE3

## Pathways
- Biosynthesis of enediyne antibiotics (map01059)
- Metabolic pathways (map01100)
- Biosynthesis of secondary metabolites (map01110)

## Modules
- 10-membered enediyne core biosynthesis, malonyl-CoA => 3-hydroxyhexadeca-4,6,8,10,12,14-hexaenoyl-ACP => 10-membered enediyne core (M00825)

## Functional classification
- KEGG Orthology (KO) > Brite Hierarchies > Protein families: metabolism > Polyketide biosynthesis proteins
- Polyketide biosynthesis proteins > Polyketide tailoring proteins > Others

## References
- Ahlert J et al. The calicheamicin gene cluster and its iterative type I enediyne PKS. Science 297:1173-6 (2002) doi:10.1126/science.1072105
